Pgap1 (MGI:MGI:2443342)
GO-CAM causal activity model. Organism: Mus musculus.

Annotated activities:
- Pgap1 acts causally upstream of or within forebrain regionalization [PMID 10529425]
- Pgap1 acts causally upstream of or within anterior/posterior axis specification (occurs in embryo) [PMID 10529425]
- Pgap1 acts causally upstream of or within sensory perception of sound [PMID 17329413]
- Pgap1 acts causally upstream of or within head development (results in development of embryo) [PMID 10529425]
- Pgap1 acts causally upstream of or within embryonic pattern specification (occurs in embryo) [PMID 10529425]